Distribution of S1P is strictly controlled and involved in innate and adaptive immunity
How do sphingosine-1-phosphate affect immune cells to resolve inflammation?. Gehui Sun, et al. Front Immunol. 2024;15(NA). PMC10932966, F3

The distribution of S1P is strictly controlled and involved in innate and adaptive immunity. S1P is distributed in low concentration in organ tissues, and in the blood circulation, S1P presents the characteristics of high-level distribution. In the innate immune response, S1P plays a role through the receptors on various immune cells, such as in TLRS, activating the NF-KB signaling pathway, promoting the release of a variety of pro-inflammatory factors, inhibiting immune responses in macrophages, and reducing migration and apoptosis in neutrophils. In the adaptive immune response, under the action of APC, T cells are differentiated and produce anti-inflammatory effects. In addition, S1P inhibits LPS-induced B cell inflammatory responses and promotes B cell migration and transport

Automatic matches of the figure's words to Homo sapiens gene names (unchecked): TLR2, SPNS2, APC, CD4, CD69
